Reaction: (4S)-4-(5,5-dimethylcyclohex-1-en-1-yl)cyclohex-1-ene-1-carbaldehyde (MNXM10158) + [Oxidized NADPH---hemoprotein reductase] (MNXM729103) + 2 H2O (WATER) = [(4S)-4-(5,5-dimethylcyclohex-1-en-1-yl)-cyclohex-1-en-1-yl]methanol (MNXM10484) + [Reduced NADPH---hemoprotein reductase] (MNXM728239) + O2 (MNXM735438)
Not balanced or not checked.
Compounds:
- (4S)-4-(5,5-dimethylcyclohex-1-en-1-yl)cyclohex-1-ene-1-carbaldehyde (MNXM10158; chebi:141851), C15H22O, charge 0, SMILES CC1(C)CCC=C([C@@H]2CC=C(C=O)CC2)C1
- [Oxidized NADPH---hemoprotein reductase] (MNXM729103; keggC:C03161)
- H2O (WATER; mnx:WATER), H2O, charge 0, SMILES [H]O[H]
- [(4S)-4-(5,5-dimethylcyclohex-1-en-1-yl)-cyclohex-1-en-1-yl]methanol (MNXM10484; chebi:141850), C15H24O, charge 0, SMILES CC1(C)CCC=C([C@@H]2CC=C(CO)CC2)C1
- [Reduced NADPH---hemoprotein reductase] (MNXM728239; keggC:C03024)
- O2 (MNXM735438; chebi:15379), O2, charge 0, SMILES O=O

The same reaction in each source database:
- KEGG: [(4S)-4-(5,5-Dimethylcyclohex-1-en-1-yl)-cyclohex-1-en-1-yl]methanol + Oxygen + [Reduced NADPH---hemoprotein reductase] <=> (4S)-4-(5,5-Dimethylcyclohex-1-en-1-yl)cyclohex-1-ene-1-carbaldehyde + 2 H2O + [Oxidized NADPH---hemoprotein reductase]

Names: [(4S)-4-(5,5-dimethylcyclohex-1-en-1-yl)-cyclohex-1-en-1-yl]methanol,[reduced NADPH---hemoprotein reductase]:oxygen oxidoreductase; zealexin A1 synthase
EC numbers: 1.14.14.160 (zealexin A1 synthase)
Source identifiers: KEGG R12228
MetaNetX MNXR163723
